Pathway figure: Selectivity of regulation by indole derivatives
Paper: Regulation of the Ras-Related Signaling Pathway by Small Molecules Containing an Indole Core Scaffold: A Potential Antitumor Therapy. Fei-Yu Chen, et al. Front Pharmacol. 2020;11:280. PMC7082308, F8
Automatic matches of the figure's words to Homo sapiens gene names (unchecked): RASGRP1, RASGRP2, RASGRP3, RASGRP4, HRAS, KRAS, NRAS
